CMP-3-deoxy-D-manno-octulosonate biosynthesis in Salmonella paratyphi B (strain ATCC BAA-1250 / SPB7)

Class: Nucleotide-sugar biosynthesis

Sub-pathway: CMP-3-deoxy-D-manno-octulosonate from 3-deoxy-D-manno-octulosonate and CTP
Step 1 of 1: 3-deoxy-manno-octulosonate cytidylyltransferase, gene kdsB (SPAB_02526), UniProt A9N7U4, EC 2.7.7.38
  3-deoxy-alpha-D-manno-oct-2-ulosonate + CTP = CMP-3-deoxy-beta-D-manno-octulosonate + diphosphate [RHEA:23448]
  Location: Cytoplasm
  Evidence for the pathway: by sequence model
